Organism: Saccharomyces cerevisiae S288C
Source: CYC2008 curated catalogue

Subunits:
1. SWI4
2. SWI6

Method: Co-purification
References: PMID 2689885

Complex: SBF complex